Arsenic (part 25 of 41)
Homo sapiens, Comparative Toxicogenomics Database, MeSH D001151

- [sodium arsenite results in increased abundance of Arsenic] which results in increased expression of PDCL3 mRNA (PMID 39836092)
- [[sodium arsenite results in increased abundance of Arsenic] co-treated with [manganese chloride results in increased abundance of Manganese]] results in increased expression of PDE12 mRNA (PMID 39836092)
- [sodium arsenite results in increased abundance of Arsenic] which results in increased expression of PDE12 mRNA (PMID 39836092)
- [sodium arsenite results in increased abundance of Arsenic] which results in decreased expression of PDE1C mRNA (PMID 39836092)
- [[sodium arsenite results in increased abundance of Arsenic] co-treated with [manganese chloride results in increased abundance of Manganese]] results in decreased expression of PDE4B mRNA (PMID 39836092)
- [sodium arsenite results in increased abundance of Arsenic] which results in decreased expression of PDE4B mRNA (PMID 39836092)
- [[sodium arsenite results in increased abundance of Arsenic] co-treated with [manganese chloride results in increased abundance of Manganese]] results in decreased expression of PDE4D mRNA (PMID 39836092)
- [sodium arsenite results in increased abundance of Arsenic] which results in decreased expression of PDE4D mRNA (PMID 39836092)
- [[sodium arsenite results in increased abundance of Arsenic] co-treated with [manganese chloride results in increased abundance of Manganese]] results in decreased expression of PDE5A mRNA (PMID 39836092)
- [sodium arsenite results in increased abundance of Arsenic] which results in decreased expression of PDE5A mRNA (PMID 39836092)
- [sodium arsenite results in increased abundance of Arsenic] which results in decreased expression of PDE7B mRNA (PMID 39836092)
- [sodium arsenite results in increased abundance of Arsenic] which results in decreased expression of PDE8A mRNA (PMID 39836092)
- [sodium arsenite results in increased abundance of Arsenic] which results in decreased expression of PDGFA mRNA (PMID 39836092)
- [[sodium arsenite results in increased abundance of Arsenic] co-treated with [manganese chloride results in increased abundance of Manganese]] results in decreased expression of PDGFC mRNA (PMID 39836092)
- [sodium arsenite results in increased abundance of Arsenic] which results in decreased expression of PDGFC mRNA (PMID 39836092)
- [[sodium arsenite results in increased abundance of Arsenic] co-treated with [manganese chloride results in increased abundance of Manganese]] results in decreased expression of PDGFRB mRNA (PMID 39836092)
- [sodium arsenite results in increased abundance of Arsenic] which results in decreased expression of PDGFRB mRNA (PMID 39836092)
- [sodium arsenite results in increased abundance of Arsenic] which results in decreased expression of PDHA1 mRNA (PMID 39836092)
- [sodium arsenite results in increased abundance of Arsenic] which results in decreased expression of PDHX mRNA (PMID 39836092)
- [[sodium arsenite results in increased abundance of Arsenic] co-treated with [manganese chloride results in increased abundance of Manganese]] results in decreased expression of PDK2 mRNA (PMID 39836092)
- [sodium arsenite results in increased abundance of Arsenic] which results in decreased expression of PDK2 mRNA (PMID 39836092)
- [sodium arsenite results in increased abundance of Arsenic] which results in increased expression of PDLIM5 mRNA (PMID 39836092)
- [[sodium arsenite results in increased abundance of Arsenic] co-treated with [manganese chloride results in increased abundance of Manganese]] results in increased expression of PDP2 mRNA (PMID 39836092)
- [sodium arsenite results in increased abundance of Arsenic] which results in increased expression of PDP2 mRNA (PMID 39836092)
- [sodium arsenite results in increased abundance of Arsenic] which results in increased expression of PDPK1 mRNA (PMID 39836092)
- [sodium arsenite results in increased abundance of Arsenic] which results in decreased expression of PDXK mRNA (PMID 39836092)
- [sodium arsenate results in increased abundance of Arsenic] which results in increased expression of PDXP mRNA (PMID 32525701)
- [sodium arsenate results in increased abundance of Arsenic] which results in decreased expression of PDZD2 mRNA (PMID 32525701)
- [sodium arsenite results in increased abundance of Arsenic] which results in decreased expression of PDZD2 mRNA (PMID 39836092)
- [sodium arsenate results in increased abundance of Arsenic] which results in decreased expression of PDZK1IP1 mRNA (PMID 32525701)
- [[sodium arsenite results in increased abundance of Arsenic] co-treated with [manganese chloride results in increased abundance of Manganese]] results in increased expression of PEA15 mRNA (PMID 39836092)
- [sodium arsenite results in increased abundance of Arsenic] which results in increased expression of PEA15 mRNA (PMID 39836092)
- [sodium arsenite results in increased abundance of Arsenic] which results in decreased expression of PEG10 mRNA (PMID 39836092)
- [sodium arsenate results in increased abundance of Arsenic] which results in decreased expression of PELI1 mRNA (PMID 32525701)
- [[sodium arsenite results in increased abundance of Arsenic] co-treated with [manganese chloride results in increased abundance of Manganese]] results in increased expression of PELI1 mRNA (PMID 39836092)
- [sodium arsenite results in increased abundance of Arsenic] which results in increased expression of PELI1 mRNA (PMID 39836092)
- PEMT gene SNP affects the susceptibility to Arsenic (PMID 25759212)
- [sodium arsenate results in increased abundance of Arsenic] which results in decreased expression of PER2 mRNA (PMID 32525701)
- [[sodium arsenite results in increased abundance of Arsenic] co-treated with [manganese chloride results in increased abundance of Manganese]] results in decreased expression of PER3 mRNA (PMID 39836092)
- [sodium arsenite results in increased abundance of Arsenic] which results in decreased expression of PER3 mRNA (PMID 39836092)
- [[sodium arsenite results in increased abundance of Arsenic] co-treated with [manganese chloride results in increased abundance of Manganese]] results in increased expression of PES1 mRNA (PMID 39836092)
- [sodium arsenite results in increased abundance of Arsenic] which results in increased expression of PES1 mRNA (PMID 39836092)
- [[sodium arsenite results in increased abundance of Arsenic] co-treated with [manganese chloride results in increased abundance of Manganese]] results in increased expression of PET100 mRNA (PMID 39836092)
- [sodium arsenite results in increased abundance of Arsenic] which results in increased expression of PET100 mRNA (PMID 39836092)
- [sodium arsenate results in increased abundance of Arsenic] which results in decreased expression of PEX11G mRNA (PMID 32525701)
- [[sodium arsenite results in increased abundance of Arsenic] co-treated with [manganese chloride results in increased abundance of Manganese]] results in decreased expression of PEX2 mRNA (PMID 39836092)
- [sodium arsenite results in increased abundance of Arsenic] which results in decreased expression of PEX2 mRNA (PMID 39836092)
- [sodium arsenite results in increased abundance of Arsenic] which results in increased expression of PEX5 mRNA (PMID 39836092)
- [[sodium arsenite results in increased abundance of Arsenic] co-treated with [manganese chloride results in increased abundance of Manganese]] results in decreased expression of PFDN1 mRNA (PMID 39836092)
- [sodium arsenite results in increased abundance of Arsenic] which results in decreased expression of PFDN1 mRNA (PMID 39836092)
- [[sodium arsenite results in increased abundance of Arsenic] co-treated with [manganese chloride results in increased abundance of Manganese]] results in increased expression of PFDN4 mRNA (PMID 39836092)
- [sodium arsenite results in increased abundance of Arsenic] which results in increased expression of PFDN4 mRNA (PMID 39836092)
- [sodium arsenate results in increased abundance of Arsenic] which results in increased expression of PFKFB3 mRNA (PMID 32525701)
- [sodium arsenate results in increased abundance of Arsenic] which results in increased expression of PFKFB4 mRNA (PMID 32525701)
- [[sodium arsenite results in increased abundance of Arsenic] co-treated with [manganese chloride results in increased abundance of Manganese]] results in decreased expression of PFKL mRNA (PMID 39836092)
- [sodium arsenite results in increased abundance of Arsenic] which results in decreased expression of PFKL mRNA (PMID 39836092)
- [[sodium arsenite results in increased abundance of Arsenic] co-treated with [manganese chloride results in increased abundance of Manganese]] results in increased expression of PFKP mRNA (PMID 39836092)
- [sodium arsenite results in increased abundance of Arsenic] which results in decreased expression of PGAP2 mRNA (PMID 39836092)
- [[sodium arsenite results in increased abundance of Arsenic] co-treated with [manganese chloride results in increased abundance of Manganese]] results in decreased expression of PGBD1 mRNA (PMID 39836092)
- [sodium arsenite results in increased abundance of Arsenic] which results in decreased expression of PGBD1 mRNA (PMID 39836092)
- [sodium arsenate results in increased abundance of Arsenic] which results in increased expression of PGD mRNA (PMID 32525701)
- [[sodium arsenite results in increased abundance of Arsenic] co-treated with [manganese chloride results in increased abundance of Manganese]] results in increased expression of PGD mRNA (PMID 39836092)
- [sodium arsenate results in increased abundance of Arsenic] which results in increased expression of PGF mRNA (PMID 32525701)
- [sodium arsenite results in increased abundance of Arsenic] which results in increased expression of PGF mRNA (PMID 39836092)
- [[sodium arsenite results in increased abundance of Arsenic] co-treated with [manganese chloride results in increased abundance of Manganese]] results in increased expression of PGK1 mRNA (PMID 39836092)
- [[sodium arsenite results in increased abundance of Arsenic] co-treated with [manganese chloride results in increased abundance of Manganese]] results in decreased expression of PGLS mRNA (PMID 39836092)
- [sodium arsenite results in increased abundance of Arsenic] which results in decreased expression of PGLS mRNA (PMID 39836092)
- [[sodium arsenite results in increased abundance of Arsenic] co-treated with [manganese chloride results in increased abundance of Manganese]] results in increased expression of PGM2 mRNA (PMID 39836092)
- [sodium arsenite results in increased abundance of Arsenic] which results in increased expression of PGM2 mRNA (PMID 39836092)
- [[sodium arsenite results in increased abundance of Arsenic] co-treated with [manganese chloride results in increased abundance of Manganese]] results in increased expression of PGM2L1 mRNA (PMID 39836092)
- [sodium arsenite results in increased abundance of Arsenic] which results in increased expression of PGM2L1 mRNA (PMID 39836092)
- [sodium arsenite results in increased abundance of Arsenic] which results in decreased expression of PGM5 mRNA (PMID 39836092)
- Arsenic inhibits the reaction [Estradiol results in increased expression of PGR mRNA] (PMID 33047385)
- Arsenic inhibits the reaction [Estradiol results in increased expression of PGR protein] (PMID 33047385)
- Estradiol affects the reaction [Arsenic affects the expression of PGR mRNA] (PMID 33047385)
- [Metals, Heavy results in increased abundance of Arsenic] which results in increased expression of PGR mRNA (PMID 29111618)
- [sodium arsenite results in increased abundance of Arsenic] which results in increased expression of PGRMC1 mRNA (PMID 39836092)
- [[sodium arsenite results in increased abundance of Arsenic] co-treated with [manganese chloride results in increased abundance of Manganese]] results in decreased expression of PGRMC2 mRNA (PMID 39836092)
- [sodium arsenite results in increased abundance of Arsenic] which results in decreased expression of PGRMC2 mRNA (PMID 39836092)
- [sodium arsenite results in increased abundance of Arsenic] which results in increased expression of PHACTR4 mRNA (PMID 39836092)
- [sodium arsenite results in increased abundance of Arsenic] which results in increased expression of PHC1 mRNA (PMID 39836092)
- [sodium arsenate results in increased abundance of Arsenic] which results in increased expression of PHEX mRNA (PMID 32525701)
- [sodium arsenite results in increased abundance of Arsenic] which results in decreased expression of PHF13 mRNA (PMID 39836092)
- [[sodium arsenite results in increased abundance of Arsenic] co-treated with [manganese chloride results in increased abundance of Manganese]] results in decreased expression of PHF19 mRNA (PMID 39836092)
- [sodium arsenite results in increased abundance of Arsenic] which results in increased expression of PHF2 mRNA (PMID 39836092)
- [[sodium arsenite results in increased abundance of Arsenic] co-treated with [manganese chloride results in increased abundance of Manganese]] results in increased expression of PHF8 mRNA (PMID 39836092)
- [sodium arsenite results in increased abundance of Arsenic] which results in decreased expression of PHIP mRNA (PMID 39836092)
- [sodium arsenite results in increased abundance of Arsenic] which results in increased expression of PHKA1 mRNA (PMID 39836092)
- [[sodium arsenite results in increased abundance of Arsenic] co-treated with [manganese chloride results in increased abundance of Manganese]] results in decreased expression of PHLDA1 mRNA (PMID 39836092)
- [sodium arsenite results in increased abundance of Arsenic] which results in decreased expression of PHPT1 mRNA (PMID 39836092)
- [sodium arsenate results in increased abundance of Arsenic] which results in increased expression of PHYHIPL mRNA (PMID 32525701)
- [sodium arsenite results in increased abundance of Arsenic] which results in decreased expression of PHYKPL mRNA (PMID 39836092)
- [[sodium arsenite results in increased abundance of Arsenic] co-treated with [manganese chloride results in increased abundance of Manganese]] results in decreased expression of PI4K2B mRNA (PMID 39836092)
- [sodium arsenite results in increased abundance of Arsenic] which results in decreased expression of PI4K2B mRNA (PMID 39836092)
- [[sodium arsenite results in increased abundance of Arsenic] co-treated with [manganese chloride results in increased abundance of Manganese]] results in decreased expression of PI4KA mRNA (PMID 39836092)
- [sodium arsenite results in increased abundance of Arsenic] which results in decreased expression of PI4KA mRNA (PMID 39836092)
- [sodium arsenite results in increased abundance of Arsenic] which results in decreased expression of PI4KAP1 mRNA (PMID 39836092)
- [sodium arsenite results in increased abundance of Arsenic] which results in decreased expression of PIAS3 mRNA (PMID 39836092)
- [[sodium arsenite results in increased abundance of Arsenic] co-treated with [manganese chloride results in increased abundance of Manganese]] results in decreased expression of PICK1 mRNA (PMID 39836092)
- [sodium arsenite results in increased abundance of Arsenic] which results in decreased expression of PICK1 mRNA (PMID 39836092)
- [sodium arsenate results in increased abundance of Arsenic] which results in decreased expression of PID1 mRNA (PMID 32525701)
- [sodium arsenite results in increased abundance of Arsenic] which results in decreased expression of PIEZO2 mRNA (PMID 39836092)
- [sodium arsenite results in increased abundance of Arsenic] which results in decreased expression of PIGC mRNA (PMID 39836092)
- [[sodium arsenite results in increased abundance of Arsenic] co-treated with [manganese chloride results in increased abundance of Manganese]] results in decreased expression of PIGO mRNA (PMID 39836092)
- [sodium arsenite results in increased abundance of Arsenic] which results in decreased expression of PIGO mRNA (PMID 39836092)
- [sodium arsenite results in increased abundance of Arsenic] which results in increased expression of PIGU mRNA (PMID 39836092)
- [sodium arsenite results in increased abundance of Arsenic] which results in increased expression of PIK3AP1 mRNA (PMID 39836092)
- [sodium arsenite results in increased abundance of Arsenic] which results in decreased expression of PIK3CA mRNA (PMID 39836092)
- [[sodium arsenite results in increased abundance of Arsenic] co-treated with [manganese chloride results in increased abundance of Manganese]] results in decreased expression of PIK3CB mRNA (PMID 39836092)
- [sodium arsenite results in increased abundance of Arsenic] which results in decreased expression of PIK3CB mRNA (PMID 39836092)
- [sodium arsenite results in increased abundance of Arsenic] which results in increased expression of PIK3CD mRNA (PMID 39836092)
- PIK3R3 mRNA results in increased susceptibility to Arsenic (PMID 17976673)
- [[sodium arsenite results in increased abundance of Arsenic] co-treated with [manganese chloride results in increased abundance of Manganese]] results in decreased expression of PIK3R3 mRNA (PMID 39836092)
- [sodium arsenite results in increased abundance of Arsenic] which results in decreased expression of PIK3R3 mRNA (PMID 39836092)
- [[sodium arsenite results in increased abundance of Arsenic] co-treated with [manganese chloride results in increased abundance of Manganese]] results in decreased expression of PILRA mRNA (PMID 39836092)
- [sodium arsenite results in increased abundance of Arsenic] which results in decreased expression of PILRA mRNA (PMID 39836092)
- [sodium arsenite results in increased abundance of Arsenic] which results in decreased expression of PIM1 mRNA (PMID 39836092)
- [[sodium arsenite results in increased abundance of Arsenic] co-treated with [manganese chloride results in increased abundance of Manganese]] results in increased expression of PIM2 mRNA (PMID 39836092)
- [sodium arsenite results in increased abundance of Arsenic] which results in increased expression of PIM2 mRNA (PMID 39836092)
- [sodium arsenite results in increased abundance of Arsenic] which results in increased expression of PIM3 mRNA (PMID 39836092)
- [[sodium arsenite results in increased abundance of Arsenic] co-treated with [manganese chloride results in increased abundance of Manganese]] results in increased expression of PIP5K1A mRNA (PMID 39836092)
- [sodium arsenite results in increased abundance of Arsenic] which results in increased expression of PIP5K1A mRNA (PMID 39836092)
- [sodium arsenate results in increased abundance of Arsenic] which results in increased expression of PITRM1 mRNA (PMID 32525701)
- [sodium arsenite results in increased abundance of Arsenic] which results in increased expression of PITX2 mRNA (PMID 39836092)
- [sodium arsenite results in increased abundance of Arsenic] which results in decreased expression of PKD2 mRNA (PMID 39836092)
- [[sodium arsenite results in increased abundance of Arsenic] co-treated with [manganese chloride results in increased abundance of Manganese]] results in decreased expression of PKDCC mRNA (PMID 39836092)
- [sodium arsenite results in increased abundance of Arsenic] which results in decreased expression of PKDCC mRNA (PMID 39836092)
- [[sodium arsenite results in increased abundance of Arsenic] co-treated with [manganese chloride results in increased abundance of Manganese]] results in decreased expression of PKIG mRNA (PMID 39836092)
- [sodium arsenite results in increased abundance of Arsenic] which results in decreased expression of PKIG mRNA (PMID 39836092)
- [[sodium arsenite results in increased abundance of Arsenic] co-treated with [manganese chloride results in increased abundance of Manganese]] results in decreased expression of PKP2 mRNA (PMID 39836092)
- [sodium arsenite results in increased abundance of Arsenic] which results in decreased expression of PKP2 mRNA (PMID 39836092)
- [sodium arsenate results in increased abundance of Arsenic] which results in decreased expression of PLA2G4D mRNA (PMID 32525701)
- [sodium arsenate results in increased abundance of Arsenic] which results in decreased expression of PLA2G4E mRNA (PMID 32525701)
- [sodium arsenate results in increased abundance of Arsenic] which results in decreased expression of PLA2G4F mRNA (PMID 32525701)
- [sodium arsenate results in increased abundance of Arsenic] which results in decreased expression of PLA2G7 mRNA (PMID 32525701)
- [[sodium arsenite results in increased abundance of Arsenic] co-treated with [manganese chloride results in increased abundance of Manganese]] results in decreased expression of PLAC8 mRNA (PMID 39836092)
- [sodium arsenite results in increased abundance of Arsenic] which results in decreased expression of PLAC8 mRNA (PMID 39836092)
- [[sodium arsenite results in increased abundance of Arsenic] co-treated with [manganese chloride results in increased abundance of Manganese]] results in decreased expression of PLAT mRNA (PMID 39836092)
- [sodium arsenite results in increased abundance of Arsenic] which results in decreased expression of PLAT mRNA (PMID 39836092)
- [Arsenic results in increased abundance of Cacodylic Acid] which affects the expression of PLAU mRNA (PMID 28793237)
- [[sodium arsenite results in increased abundance of Arsenic] co-treated with [manganese chloride results in increased abundance of Manganese]] results in decreased expression of PLAU mRNA (PMID 39836092)
- [sodium arsenite results in increased abundance of Arsenic] which results in decreased expression of PLAU mRNA (PMID 39836092)
- [[sodium arsenite results in increased abundance of Arsenic] co-treated with [manganese chloride results in increased abundance of Manganese]] results in increased expression of PLAUR mRNA (PMID 39836092)
- [sodium arsenite results in increased abundance of Arsenic] which results in increased expression of PLAUR mRNA (PMID 39836092)
- [sodium arsenate results in increased abundance of Arsenic] which results in decreased expression of PLBD1 mRNA (PMID 32525701)
- [Metals, Heavy results in increased abundance of Arsenic] which results in increased expression of PLCB1 mRNA (PMID 29111618)
- [[sodium arsenite results in increased abundance of Arsenic] co-treated with [manganese chloride results in increased abundance of Manganese]] results in decreased expression of PLCB3 mRNA (PMID 39836092)
- [sodium arsenite results in increased abundance of Arsenic] which results in decreased expression of PLCB3 mRNA (PMID 39836092)
- [sodium arsenate results in increased abundance of Arsenic] which results in decreased expression of PLCD1 mRNA (PMID 32525701)
- [sodium arsenite results in increased abundance of Arsenic] which results in decreased expression of PLCD3 mRNA (PMID 39836092)
- [[sodium arsenite results in increased abundance of Arsenic] co-treated with [manganese chloride results in increased abundance of Manganese]] results in decreased expression of PLCE1 mRNA (PMID 39836092)
- [sodium arsenite results in increased abundance of Arsenic] which results in decreased expression of PLCE1 mRNA (PMID 39836092)
- [[sodium arsenite results in increased abundance of Arsenic] co-treated with [manganese chloride results in increased abundance of Manganese]] results in decreased expression of PLD1 mRNA (PMID 39836092)
- [sodium arsenite results in increased abundance of Arsenic] which results in decreased expression of PLD1 mRNA (PMID 39836092)
- [sodium arsenate results in increased abundance of Arsenic] which results in increased expression of PLD5 mRNA (PMID 32525701)
- [sodium arsenite results in increased abundance of Arsenic] which results in decreased expression of PLEC mRNA (PMID 39836092)
- [sodium arsenite results in increased abundance of Arsenic] which results in decreased expression of PLEK2 mRNA (PMID 39836092)
- [sodium arsenite results in increased abundance of Arsenic] which results in increased expression of PLEKHA3 mRNA (PMID 39836092)
- [sodium arsenite results in increased abundance of Arsenic] which results in decreased expression of PLEKHA5 mRNA (PMID 39836092)
- [sodium arsenate results in increased abundance of Arsenic] which results in increased expression of PLEKHA6 mRNA (PMID 32525701)
- [[sodium arsenite results in increased abundance of Arsenic] co-treated with [manganese chloride results in increased abundance of Manganese]] results in decreased expression of PLEKHA6 mRNA (PMID 39836092)
- [sodium arsenite results in increased abundance of Arsenic] which results in decreased expression of PLEKHA6 mRNA (PMID 39836092)
- [[sodium arsenite results in increased abundance of Arsenic] co-treated with [manganese chloride results in increased abundance of Manganese]] results in increased expression of PLEKHA8P1 mRNA (PMID 39836092)
- [sodium arsenite results in increased abundance of Arsenic] which results in increased expression of PLEKHA8P1 mRNA (PMID 39836092)
- [sodium arsenate results in increased abundance of Arsenic] which results in increased expression of PLEKHB2 mRNA (PMID 32525701)
- [[sodium arsenite results in increased abundance of Arsenic] co-treated with [manganese chloride results in increased abundance of Manganese]] results in increased expression of PLEKHB2 mRNA (PMID 39836092)
- [sodium arsenite results in increased abundance of Arsenic] which results in increased expression of PLEKHB2 mRNA (PMID 39836092)
- [sodium arsenate results in increased abundance of Arsenic] which results in increased expression of PLEKHF1 mRNA (PMID 32525701)
- [sodium arsenate results in increased abundance of Arsenic] which results in decreased expression of PLEKHG1 mRNA (PMID 32525701)
- [[sodium arsenite results in increased abundance of Arsenic] co-treated with [manganese chloride results in increased abundance of Manganese]] results in decreased expression of PLEKHH1 mRNA (PMID 39836092)
- [sodium arsenite results in increased abundance of Arsenic] which results in decreased expression of PLEKHH1 mRNA (PMID 39836092)
- [sodium arsenite results in increased abundance of Arsenic] which results in decreased expression of PLEKHH2 mRNA (PMID 39836092)
- [sodium arsenate results in increased abundance of Arsenic] which results in increased expression of PLEKHM1 mRNA (PMID 32525701)
- [[sodium arsenite results in increased abundance of Arsenic] co-treated with [manganese chloride results in increased abundance of Manganese]] results in decreased expression of PLEKHO1 mRNA (PMID 39836092)
- alpha-Tocopherol inhibits the reaction [Arsenic promotes the reaction [Humic Substances results in decreased activity of PLG protein]] (PMID 11419606)
- Arsenic promotes the reaction [Humic Substances results in decreased activity of PLG protein] (PMID 11419606)
- Ascorbic Acid inhibits the reaction [Arsenic promotes the reaction [Humic Substances results in decreased activity of PLG protein]] (PMID 11419606)
- [sodium arsenate results in increased abundance of Arsenic] which results in increased expression of PLIN2 mRNA (PMID 32525701)
- [[sodium arsenite results in increased abundance of Arsenic] co-treated with [manganese chloride results in increased abundance of Manganese]] results in decreased expression of PLK4 mRNA (PMID 39836092)
- [sodium arsenate results in increased abundance of Arsenic] which results in increased expression of PLOD2 mRNA (PMID 32525701)
- [[sodium arsenite results in increased abundance of Arsenic] co-treated with [manganese chloride results in increased abundance of Manganese]] results in decreased expression of PLPP3 mRNA (PMID 39836092)
- [sodium arsenite results in increased abundance of Arsenic] which results in decreased expression of PLPP3 mRNA (PMID 39836092)
- [[sodium arsenite results in increased abundance of Arsenic] co-treated with [manganese chloride results in increased abundance of Manganese]] results in increased expression of PLPP5 mRNA (PMID 39836092)
- [[sodium arsenite results in increased abundance of Arsenic] co-treated with [manganese chloride results in increased abundance of Manganese]] results in increased expression of PLPPR2 mRNA (PMID 39836092)
- PLS3 mRNA results in increased susceptibility to Arsenic (PMID 17976673)
- [sodium arsenate results in increased abundance of Arsenic] which results in decreased expression of PLXDC2 mRNA (PMID 32525701)
- [[sodium arsenite results in increased abundance of Arsenic] co-treated with [manganese chloride results in increased abundance of Manganese]] results in decreased expression of PLXNB2 mRNA (PMID 39836092)
- [sodium arsenite results in increased abundance of Arsenic] which results in decreased expression of PLXNB2 mRNA (PMID 39836092)
- [[sodium arsenite results in increased abundance of Arsenic] co-treated with [manganese chloride results in increased abundance of Manganese]] results in decreased expression of PLXND1 mRNA (PMID 39836092)
- [sodium arsenite results in increased abundance of Arsenic] which results in decreased expression of PLXND1 mRNA (PMID 39836092)
- Arsenic promotes the reaction [SUMO1 protein binds to PML protein] (PMID 36880596)
- Arsenic promotes the reaction [SUMO2 protein binds to PML protein] (PMID 36880596)
- Arsenic promotes the reaction [VCP protein binds to PML protein] (PMID 36880596)
- Bortezomib inhibits the reaction [Arsenic results in increased degradation of PML protein] (PMID 36880596)
- CB-5083 inhibits the reaction [Arsenic results in increased degradation of PML protein] (PMID 36880596)
- CB-5083 inhibits the reaction [RNF4 protein promotes the reaction [Arsenic results in increased degradation of PML protein]] (PMID 36880596)
- CB-5083 promotes the reaction [Arsenic promotes the reaction [SUMO1 protein binds to PML protein]] (PMID 36880596)
- CB-5083 promotes the reaction [Arsenic promotes the reaction [SUMO2 protein binds to PML protein]] (PMID 36880596)
